Organism: Salmonella agona (strain SL483)

Sub-pathway: AMP from IMP
Step 1 of 2: Adenylosuccinate synthetase, gene purA (SeAg_B4644), UniProt B5F392, EC 6.3.4.4
  IMP + L-aspartate + GTP = N(6)-(1,2-dicarboxyethyl)-AMP + GDP + phosphate + 2 H(+) [RHEA:15753]
  Cofactors: Mg(2+)
  Location: Cytoplasm
  Function: Plays an important role in the de novo pathway of purine nucleotide biosynthesis. Catalyzes the first committed step in the biosynthesis of AMP from IMP.
  Evidence for the pathway: by sequence model

Pathway: AMP biosynthesis via de novo pathway (purine metabolism) in Salmonella agona (strain SL483).
